# Oximonam (USAN/INN)
KEGG drug D05300

## Properties
* Formula: C12H15N5O6S
* Exact mass: 357.0743
* Mol weight: 357.35

## Efficacy
* Antibacterial, Cell wall biosynthesis inhibitor

## Targets
* penicillin binding protein

## Class
* Antibacterial
* DG01710  beta-Lactam antibiotic
* DG01454  Monobactam
* DG01804  Oxyimino beta-lactam

## Classification
* Drug groups > Antibacterial > DG01710  beta-Lactam antibiotic > DG01454  Monobactam > DG01263  Oximonam
* Drug groups > Antibacterial > DG01804  Oxyimino beta-lactam > DG01263  Oximonam
* Antimicrobials > Antibacterials > Cell wall biosynthesis inhibitor, beta-lactam > Monobactam

## Comment
* beta-Lactam, monobactam
* Chemical structure group: DG01263

## Cross-references
* CAS: 90898-90-1
* PubChem: 47207001
* LigandBox: D05300
* NIKKAJI: J393.322I
